MNXR154208: Acetylation of Leucine

Reaction: N-Acetylleucine + CoA = acetyl-CoA + L-leucine
Not balanced or not checked.

The same reaction in each source database:
- BiGG ACLEUm (Acetylation of Leucine): Coenzyme A + H+ + N-Acetylleucine = Acetyl-CoA + L-Leucine
